2,6-di-tert-butyl-4-benzoquinone
Homo sapiens, Comparative Toxicogenomics Database, MeSH C513956

Effects on cell and tissue processes:
- 2,6-di-tert-butyl-4-benzoquinone affects negative regulation of oogenesis, in Ovary (PMID 37267061)
